KNOTH_NPR1_48H-DCA-TREATMENT_UP
Arabidopsis thaliana, PlantGSEA

Up-regulated in npr1 after 48h DCA treatment (Table S7 PubmedID:19304930)

Immune responses of Arabidopsis (Arabidopsis thaliana) are at least partially mediated by coordinated transcriptional up-regulation of plant defense genes, such as the Late/sustained Up-regulation in Response to Hyaloperonospora parasitica (LURP) cluster. We found a defined region in the promoter of the LURP member CaBP22 to be important for this response. Using a CaBP22 promoter-reporter fusion, we have established a robust and specific high-throughput screening system for synthetic defense elicitors that can be used to trigger defined subsets of plant immune responses. Screening a collection of 42,000 diversity-oriented molecules, we identified 114 candiDate LURP inducers. One representative, 3,5-dichloroanthranilic acid (DCA), efficiently induced defense reactions to the phytopathogens H. parasitica and Pseudomonas syringae. In contrast to known salicylic acid analogs, such as 2,6-dichloroisonicotinic acid (INA), which exhibit a long-lasting defense-inducing activity and are fully dependent on the transcriptional cofactor NPR1 (for Nonexpresser of Pathogenesis-Related genes1), DCA acts transiently and is only partially dependent on NPR1. Microarray analyses revealed a cluster of 142 DCA- and INA-responsive genes that show a pattern of differential expression coinciding with the kinetics of DCA-mediated disease resistance. These ACID genes (for Associated with Chemically Induced Defense) constitute a core gene set associated with chemically induced disease resistance, many of which appear to encode components of the natural immune system of Arabidopsis.

Authors: Liming Lai and Xijin Ge
Collection: Literature

Genes (54):
- ACD6 (ankyrin repeat family protein)
- ALA1 (aminophospholipid ATPase 1)
- ALF5 (MATE efflux family protein)
- APK2B (protein kinase 2B)
- AT1G13750 (Purple acid phosphatases superfamily protein)
- AT1G34750 (Protein phosphatase 2C family protein)
- AT1G74440 (ER membrane protein, putative (DUF962))
- AT2G23200 (Protein kinase superfamily protein)
- AT2G25510 (uncharacterized protein)
- AT2G39210 (Major facilitator superfamily protein)
- AT2G40270 (Protein kinase family protein)
- AT2G41090 (Calcium-binding EF-hand family protein)
- AT3G04480 (endoribonuclease)
- AT3G09020 (alpha 1,4-glycosyltransferase family protein)
- AT3G28480 (Oxoglutarate/iron-dependent oxygenase)
- AT3G62780 (Calcium-dependent lipid-binding (CaLB domain) family protein)
- AT4G01610 (Cysteine proteinases superfamily protein)
- AT4G12070 (uncharacterized protein)
- AT4G13180 (NAD(P)-binding Rossmann-fold superfamily protein)
- AT5G25440 (Protein kinase superfamily protein)
- AT5G39020 (Malectin/receptor-like protein kinase family protein)
- AT5G44820 (Nucleotide-diphospho-sugar transferase family protein)
- AT5G47070 (Protein kinase superfamily protein)
- AT5G61820 (stress up-regulated Nod 19 protein)
- BGLU11 (beta glucosidase 11)
- BIGYIN (Tetratricopeptide repeat (TPR)-like superfamily protein)
- CNBT1 (cyclic nucleotide-binding transporter 1)
- CYP71A13 (cytochrome P450 family 71 polypeptide)
- CYP72A8 (cytochrome P450, family 72, subfamily A, polypeptide 8)
- CYP76C2 (cytochrome P450, family 76, subfamily C, polypeptide 2)
- CYP81D11 (Cytochrome P450 superfamily protein)
- DMR6 (2-oxoglutarate (2OG) and Fe(II)-dependent oxygenase superfamily protein)
- GRXS13 (Glutaredoxin family protein)
- GSTU24 (glutathione S-transferase TAU 24)
- HR4 (homolog of RPW8 4)
- HSF A4A (heat shock transcription factor A4A)
- LURP1 (LURP-one-like protein (DUF567))
- MLO2 (Seven transmembrane MLO family protein)
- NAC032 (NAC domain containing protein 32)
- NAC102 (NAC domain containing protein 102)
- NPR4 (NPR1-like protein 4)
- PAPP2C (phytochrome-associated protein phosphatase type 2C)
- PCC1 (pathogen and circadian controlled 1)
- PGDH (D-3-phosphoglycerate dehydrogenase)
- RLP54 (receptor like protein 54)
- SDR3 (NAD(P)-binding Rossmann-fold superfamily protein)
- SIB1 (sigma factor binding protein 1)
- SOBIR1 (Leucine-rich repeat protein kinase family protein)
- SOT12 (sulfotransferase 12)
- SRG1 (senescence-related gene 1)
- TUF (vacuolar ATP synthase subunit E1)
- UGT73B4 (UDP-glycosyltransferase 73B4)
- WAK1 (cell wall-associated kinase)
- WRKY70 (WRKY DNA-binding protein 70)
